Organism: Mus musculus

Components:
1. Arid1a (AT-rich interactive domain-containing protein 1A, UniProt A2BH40)
2. Smarce1 (SWI/SNF-related matrix-associated actin-dependent regulator of chromatin subfamily E member 1, UniProt O54941)
3. Dpf3 (Zinc finger protein DPF3, UniProt P58269)
4. Actb (Actin, cytoplasmic 1, UniProt P60710)
5. Smarcc1 (SWI/SNF complex subunit SMARCC1, UniProt P97496)
6. Smarca4 (SWI/SNF-related matrix-associated actin-dependent regulator of chromatin subfamily A member 4, UniProt Q3TKT4)
7. Smarcd1 (SWI/SNF-related matrix-associated actin-dependent regulator of chromatin subfamily D member 1, UniProt Q61466)
8. Smarcd3 (SWI/SNF-related matrix-associated actin-dependent regulator of chromatin subfamily D member 3, UniProt Q6P9Z1)
9. Smarcc2 (SWI/SNF complex subunit SMARCC2, UniProt Q6PDG5)
10. Actl6b (Actin-like protein 6B, UniProt Q99MR0)
11. Dpf1 (Zinc finger protein neuro-d4, UniProt Q9QX66)
12. Smarcb1 (SWI/SNF-related matrix-associated actin-dependent regulator of chromatin subfamily B member 1, UniProt Q9Z0H3)

EC: 3.6.4
Evidence: biological system reconstruction evidence based on inference from background scientific knowledge used in manual assertion (ECO:0005547)
References: PMID 11790558, PMID 18809673, PMID 23644491, PMID 11073988, PMID 9843504, PMID 28408647, PMID 10884406, PMID 9845365, PMID 12620226

Complex: Neuron-specific SWI/SNF ATP-dependent chromatin remodeling complex, ARID1A-SMARCA4 variant
Complex Portal accession: CPX-1257
Also called: neuron-specific BAF ATP-dependent chromatin remodeling complex; neuron-specific SWI/SNF ATP-dependent chromatin remodelling complex; neuron-specific SWI/SNF complex; neuron-specific SWItch/Sucrose Non-Fermentable complex; neuron-specific BAF complex; neuron-specific BRG1-associated factors complex; neuron-specific BRM-associated factors complex; neuron-specific mSWI/SNF complex; nBAF complex

An ATP-dependent chromatin remodeling complex which is recruited to tissue- and lineage-specific promoters and enhancers of target genes and then alters chromatin structure. The precise process is undefined but the complex appears to reduce the superhelicity of the promoter region DNA around nucleosomes and may produce short DNA loops that are detached from the the nucleosomes, enabling access to the promoter region for a range of transcription factors and the pre-initiation complex (PIC). The complex also plays a role in double-strand break and nucleotide excision repair mechanisms and in the decatenation of newly replicated sister chromatids, a requirement for proper chromosome segregation during mitosis. Also targeted to chromatin by phosphatidylinositol-4,5-bisphosphate which promotes the complex binding to actin filaments. The complex additionally interacts with a range of nuclear receptors and the vitamin D receptor (Vdr, P48281) via Smarcd subunits. The neuron-specific SWI/SNF complex is critical for the proliferation of post-mitotic neurons and regulates genes specific for dendritic growth by binding tightly with Crest (Q8BW22). In this variant of the complex transcriptional repression is probably driven by the presence of the Arid1a subunit. During neural development a switch from a progenitor to a post-mitotic chromatin remodeling mechanism occurs as neurons exit the cell cycle and become committed to their adult state. This process requires a switch of two subunits: Actl6a (Q9Z2N8) is replaced by Actl6b and Phf10 (Q9D8M7) replaced by Dpf1 or Dpf3 in neuron-specific SWI/SNF complexes. The SWI/SNF complexes have been reported as consisting of 8 to 14 subunits. It is likely that the two ATPases, Smarca2/Brm (CPX-1256) and Smarca4/Brg1 (this complex) do not co-occur in the same complex. Smarcd1 (Baf60a) and Smarcd3 (Baf60c) as well as Dpf1 and Dpf3 also may not co-occur. Mutations in several subunits affect tissue and developmental processes such as nervous system and cardiac development and maintenance of pluripotency resulting in tumorigenesis or the development of intellectual disorders.

Properties: MW approximately 2 MDa. May contain 2 instances of each subunit as calculated total MW for all subunits is approximately 1 MDa. While the complex is recruited to chromatin by lineage-specific transcription factors it also binds directly to the DNA via several of its subunits, such as Arid1a, Smarcb1 and Smarce1. Smarce1 also has DNA binding-bending activity. Dpf3 specifically binds acetylated histones 3 and 4: H3K14ac, H3K9ac, H4K5ac, h4K8ac, H4K12ac and H4K16ac.

Gene Ontology: regulation of G1/S transition of mitotic cell cycle (GO:2000045); positive regulation of double-strand break repair (GO:2000781); regulation of nucleotide-excision repair (GO:2000819); nBAF complex (GO:0071565); chromatin remodeling (GO:0006338); double-stranded DNA binding (GO:0003690); ATPase activity (GO:0016887); chromatin (GO:0000785); regulation of mitotic metaphase/anaphase transition (GO:0030071); ATP binding (GO:0005524); DNA binding, bending (GO:0008301); phosphatidylinositol-4,5-bisphosphate binding (GO:0005546); positive regulation of cell differentiation (GO:0045597); regulation of transcription from RNA polymerase II promoter (GO:0006357); regulation of G0 to G1 transition (GO:0070316); ATPase-dependent chromatin remodeler activity (GO:0140658)